Pathway figure: Pathways of urea cycle disturbance in PAH
Paper: Metabolic reprogramming of the urea cycle pathway in experimental pulmonary arterial hypertension rats induced by monocrotaline. Hai-Kuo Zheng, et al. Respir Res. 2018;19:94. PMC5948901, F6

Caption: Pathways of urea cycle disturbance in PAH. PAH = pulmonary artery hypertension; AMP = adenosine monophosphate; EC = endothelial cell; NO = nitric oxide; NOS = nitric oxide synthase; SMC = smooth muscle cell
